Organism: Shewanella piezotolerans (strain WP3 / JCM 13877)

Member: Anhydro-N-acetylmuramic acid kinase, gene anmK (swp_3839), UniProt B8CQQ1, EC 2.7.1.170
  1,6-anhydro-N-acetyl-beta-muramate + ATP + H2O = N-acetyl-D-muramate 6-phosphate + ADP + H(+) [RHEA:24952]
  Evidence for the pathway: by sequence model

Pathway: 1,6-anhydro-N-acetylmuramate degradation (amino-sugar metabolism) in Shewanella piezotolerans (strain WP3 / JCM 13877).
